N(6)-acyl-L-lysyl-[protein] (cpd42514) in ModelSEED biochemistry

Formed in:
- an acyl-CoA + L-lysyl-[protein] <=> CoA + H+ + N(6)-acyl-L-lysyl-[protein] (rxn53596)
Consumed in:
- H2O + NAD + N(6)-acyl-L-lysyl-[protein] <=> Nicotinamide + 2''-O-acyl-ADP-D-ribose + L-lysyl-[protein] (rxn53648)